Enzyme: Dyrk2
Species: Drosophila melanogaster
Database: iPTMnet
Note: the organism is that of the substrates

Substrates (phosphorylation sites) (1):
- Dyrk2 (Dual-specificity tyrosine phosphorylation-regulated kinase 2): Y356 (UniProt); Y358 (UniProt); PMID 12786602
